Possible Homo sapiens genes, matched automatically to the figure's text: CXCL6, CXCL5, CXCL12, CXCL11, FZD1, PPBP, CXCL9, CXCL3, PF4, CTNNB1, FZD7, FZD3, CXCL2, CXCL8, CXCL1, FZD8, FZD4, FZD6, CXCL10, CXCL13, FZD10, FZD5, CXCL14, FZD9, WNT1, FZD2

Caption: Schematic illustration of Wnt1/β-catenin signaling as a key player in neuroprotection via DAergic neuron–astrocyte crosstalk and promoting neurogenesis via neuroprogenitor–astrocyte crosstalk. This is a simplified scheme linking reactive astrocytes and Wnt/β-catenin signaling to nigrostriatal injury and repair in the MPTP mouse model of PD. Astrocyte-derived Wnts, particularly Wnt1, control the integrity of DA neurons via blockade of GSK-3β-induced phosphorylation and proteosomal degradation of the neuronal pool of β-catenin. Activation of Wnt/β-catenin signaling can also promote neurogenesis from adult midbrain progenitors. Neurotoxic injury or increased oxidative load as a result of aging may antagonize Wnt/β-catenin signaling in DAergic neurons by upregulating active GSK-3β, leading to β-catenin degradation and increased DAergic neuron vulnerability. Neuronal injury also triggers reactive astrocyte expression of a panel of growth and neurotrophic factors, anti-oxidant and neuroprotective mechanisms, among which astrocyte Wnt1 may function as a vital component of the self-protective machinery of DAergic neurons, shifting the balance towards the programming of cell survival/neurorescue on the on hand, and promoting neurogenesis on the other. From with permission.
Paper: Uncovering novel actors in astrocyte–neuron crosstalk in Parkinson’s disease: the Wnt/β-catenin signaling cascade as the common final pathway for neuroprotection and self-repair. Bianca Marchetti, et al. Eur J Neurosci. ;37(10):1550-1563. PMC3660182, F2
Pathway figure: Wnt1/Beta-catenin signaling as a key player in neuroprotection via DAergic neuron–astrocyte crosstalk and promoting neurogenesis via neuroprogenitor–astrocyte crosstalk
